Pathway figure: Transcriptional and epigenetic regulation of microglia in health and disease
Paper: Transcriptional and epigenetic regulation of microglia in health and disease. Hana Yeh, et al. Trends Mol Med. ;25(2):96-111. PMC6377292, F1
Candidate Homo sapiens genes, from OCR of the figure and alias matching: HLA-DRB1, TREM2, RUNX1, SALL1, APOE, MEF2C, MAFB, IRF8, BHLHE40, MIA, CX3CR1, CSF1R, SERPINF1, SLC2A5, P2RY12, AXL, IRF7, MX1, CTSH, PMEPA1

Caption: In early development microglia (yellow) the transcription factors RUNX1, PU.1 and IRF8 are very active. In homeostatic microglia (green) PU.1, SALL1, MAFB, MEF2c regulate certain homeostatic genes, external factors can epigenetically regulate the expression of these transcription factors. Neurodegenerative microglia (red), also referred as disease-associated microglia (DAM) or microglia neurodegenerative phenotypes DAM (MGnD) display increased signaling of APOE pathway via TREM2 (purple) that inhibits the expression of key transcription factors and activates BHLHE40 that is associated with the neurodegenerative state of microglia. (AD: Alzheimer’s disease, ALS: amyotrophic lateral sclerosis, MS: multiple sclerosis, HD: Huntington’s disease, TBI: traumatic brain injury)
